Rps27a
Organism: Mus musculus
Protein name: Ubiquitin-ribosomal protein eS31 fusion protein

Receptors in cell-cell communication lists:
Adrb2 (Beta-2 adrenergic receptor): listed by OmniPath ligrecextra
E9QK53: listed by OmniPath ligrecextra
Erbb2 (Receptor tyrosine-protein kinase erbB-2): listed by OmniPath ligrecextra
Ldlr (Low-density lipoprotein receptor): listed by OmniPath ligrecextra
Smad3 (SMAD family member 3): listed by OmniPath ligrecextra
Tgfbr1 (TGF-beta receptor type-1): listed by OmniPath ligrecextra; PMID 15761153
Tgfbr2 (TGF-beta receptor type-2): listed by OmniPath ligrecextra
Tlr4 (Toll-like receptor 4): listed by OmniPath ligrecextra